EFNA2: innate immunity interactions
Curated in InnateDB. Organism: Homo sapiens.

- EFNA2 physically associates with KIR3DL1 promoter (physical association). electrophoretic mobility supershift assay, natural killer cell, acute lymphoblastic leukemia cell line, PMID 16818466